Arginine and Proline Metabolism in Escherichia coli 'BL21-Gold(DE3)pLysS AG'
Subsystem of iECBD_1354, a genome-scale metabolic model of Escherichia coli 'BL21-Gold(DE3)pLysS AG'. It holds 41 reactions and 41 genes.

1. Adenosylmethionine decarboxylase, EC 4.1.1.50
   S-Adenosyl-L-methionine + H+ -> S-Adenosylmethioninamine + CO2  (cytosol)
   Genes: ECBD_3499

2. Aminopropylcadaverine synthase, EC 2.5.1.16
   1,5-Diaminopentane + S-Adenosylmethioninamine -> 5-Methylthioadenosine + H+ + N-3-aminopropyl-1,5-diaminopentane  (cytosol)
   Genes: ECBD_3498

3. Methylthioadenosine nucleosidase, EC 3.2.2.9, 3.2.2.16
   5-Methylthioadenosine + H2O -> 5-Methylthio-D-ribose + Adenine  (cytosol)
   Genes: ECBD_3459

4. Spermidine synthase, EC 2.5.1.16
   S-Adenosylmethioninamine + Putrescine -> 5-Methylthioadenosine + H+ + Spermidine  (cytosol)
   Genes: ECBD_3498

5. Glutathionylspermidine synthetase, EC 6.3.1.8, 6.3.1.9
   ATP + Reduced glutathione + Spermidine -> ADP + Glutathionylspermidine + H+ + Phosphate  (cytosol)
   Genes: ECBD_0750

6. Glutathionylspermidine amidase, EC 3.5.1.-, 3.5.1.78
   Glutathionylspermidine + H2O -> Reduced glutathione + Spermidine  (cytosol)
   Genes: ECBD_0750

7. Spermidine acetyltransferase, EC 2.3.1.57
   Acetyl-CoA + Spermidine -> N1-Acetylspermidine + CoA + H+  (cytosol)
   Genes: ECBD_2062

8. Spermidine acetyltransferase (N8), EC 2.6.1.29, 2.3.1.57
   Acetyl-CoA + Spermidine -> CoA + H+ + N8-Acetylspermidine  (cytosol)
   Genes: ECBD_2062

9. Acetylornithine deacetylase, EC 3.5.1.16, 3.5.1.14
   N2-Acetyl-L-ornithine + H2O -> Acetate + Ornithine  (cytosol)
   Genes: ECBD_4067

10. Ornithine Decarboxylase, EC 4.1.1.17
   H+ + Ornithine -> CO2 + Putrescine  (cytosol)
   Genes: ECBD_0772 or ECBD_2968

11. Putrescine Transaminase, EC 2.6.1.29, 2.6.1.82
   2-Oxoglutarate + Putrescine -> 4-Aminobutanal + L-Glutamate  (cytosol)
   Genes: ECBD_0669

12. Aminobutyraldehyde dehydrogenase, EC 1.2.1.19, 1.2.1.3, 1.2.1.-
   4-Aminobutanal + H2O + NAD+ -> 4-Aminobutanoate + 2 H+ + NADH  (cytosol)
   Genes: ECBD_2195

13. 4-aminobutyrate transaminase, EC 2.6.1.19
   4-Aminobutanoate + 2-Oxoglutarate -> L-Glutamate + Succinic semialdehyde  (cytosol)
   Genes: ECBD_1057 or ECBD_2315

14. N-acetylglutamate synthase, EC 2.3.1.1
   Acetyl-CoA + L-Glutamate -> N-Acetyl-L-glutamate + CoA + H+  (cytosol)
   Genes: ECBD_0907

15. Acetylglutamate kinase, EC 2.7.2.8
   N-Acetyl-L-glutamate + ATP -> N-Acetyl-L-glutamyl 5-phosphate + ADP  (cytosol)
   Genes: ECBD_4065

16. N-acetyl-g-glutamyl-phosphate reductase, EC 1.2.1.38
   N-Acetyl-L-glutamate 5-semialdehyde + NADP+ + Phosphate <-> N-Acetyl-L-glutamyl 5-phosphate + H+ + NADPH  (cytosol)
   Genes: ECBD_4066

17. Acetylornithine transaminase, EC 2.6.1.11
   N2-Acetyl-L-ornithine + 2-Oxoglutarate <-> N-Acetyl-L-glutamate 5-semialdehyde + L-Glutamate  (cytosol)
   Genes: ECBD_1897 or ECBD_0389

18. N-acetylornithine deacetylase
   N-Acetyl-L-glutamate 5-semialdehyde + H2O -> Acetate + L-Glutamate 5-semialdehyde  (cytosol)
   Genes: ECBD_4067

19. L-glutamate 5-semialdehyde dehydratase (spontaneous)
   L-Glutamate 5-semialdehyde -> 1-Pyrroline-5-carboxylate + H2O + H+  (cytosol)
   Genes: none (spontaneous)

20. 1-pyrroline-5-carboxylate dehydrogenase, EC 1.5.1.12, 1.2.1.88
   1-Pyrroline-5-carboxylate + 2 H2O + NAD+ -> L-Glutamate + H+ + NADH  (cytosol)
   Genes: ECBD_2580

21. Glutamate 5-kinase, EC 2.7.2.11
   ATP + L-Glutamate -> ADP + L-Glutamate 5-phosphate  (cytosol)
   Genes: ECBD_3377

22. Glutamate-5-semialdehyde dehydrogenase, EC 1.2.1.41
   L-Glutamate 5-phosphate + H+ + NADPH -> L-Glutamate 5-semialdehyde + NADP+ + Phosphate  (cytosol)
   Genes: ECBD_3376

23. 2-keto-4-methylthiobutyrate transamination, EC 2.6.1.57, 2.6.1.5
   2-keto-4-methylthiobutyrate + L-Glutamate -> 2-Oxoglutarate + L-Methionine  (cytosol)
   Genes: ECBD_3979

24. Succinylornithine transaminase, EC 2.6.1.81
   2-Oxoglutarate + N2-Succinyl-L-ornithine -> L-Glutamate + N2-Succinyl-L-glutamate 5-semialdehyde  (cytosol)
   Genes: ECBD_1897

25. Succinylglutamic semialdehyde dehydrogenase, EC 1.2.1.71
   H2O + NAD+ + N2-Succinyl-L-glutamate 5-semialdehyde -> 2 H+ + NADH + N2-Succinyl-L-glutamate  (cytosol)
   Genes: ECBD_1899

26. Succinylglutamate desuccinylase, EC 3.5.1.96
   H2O + N2-Succinyl-L-glutamate -> L-Glutamate + Succinate  (cytosol)
   Genes: ECBD_1901

27. Pyrroline-5-carboxylate reductase, EC 1.5.1.2
   1-Pyrroline-5-carboxylate + 2 H+ + NADPH -> NADP+ + L-Proline  (cytosol)
   Genes: ECBD_3278

28. Proline dehydrogenase, EC 1.5.-.-, 1.5.99.8
   FAD + L-Proline -> 1-Pyrroline-5-carboxylate + FADH2 + H+  (cytosol)
   Genes: ECBD_2580

29. Gamma-hydroxybutyrate dehydrogenase (NADH), EC 1.1.1.61
   H+ + NADH + Succinic semialdehyde <-> Gamma-hydroxybutyrate + NAD+  (cytosol)
   Genes: ECBD_4145

30. Succinate-semialdehyde dehydrogenase (NAD), EC 1.2.1.16, 1.2.1.24
   H2O + NAD+ + Succinic semialdehyde -> 2 H+ + NADH + Succinate  (cytosol)
   Genes: ECBD_2117

31. Succinate-semialdehyde dehydrogenase (NADP), EC 1.2.1.79, 1.2.1.16
   H2O + NADP+ + Succinic semialdehyde -> 2 H+ + NADPH + Succinate  (cytosol)
   Genes: ECBD_1058 or ECBD_2117

32. Ornithine carbamoyltransferase, EC 2.1.3.3
   Carbamoyl phosphate + Ornithine <-> L-Citrulline + H+ + Phosphate  (cytosol)
   Genes: ECBD_3782

33. Argininosuccinate synthase, EC 6.3.4.5
   L-Aspartate + ATP + L-Citrulline -> AMP + N(omega)-(L-Arginino)succinate + H+ + Diphosphate  (cytosol)
   Genes: ECBD_0569

34. Argininosuccinate lyase, EC 4.3.2.1
   N(omega)-(L-Arginino)succinate <-> L-Arginine + Fumarate  (cytosol)
   Genes: ECBD_4064

35. Arginine decarboxylase, EC 4.1.1.19
   L-Arginine + H+ -> Agmatine + CO2  (cytosol)
   Genes: ECBD_3914

36. Agmatinase, EC 3.5.3.11
   Agmatine + H2O -> Putrescine + Urea  (cytosol)
   Genes: ECBD_0801

37. Arginine succinyltransferase, EC 2.3.1.109
   L-Arginine + Succinyl-CoA -> CoA + H+ + N2-Succinyl-L-arginine  (cytosol)
   Genes: ECBD_1898

38. Succinylarginine dihydrolase, EC 3.5.3.23
   2 H2O + 2 H+ + N2-Succinyl-L-arginine -> CO2 + 2 Ammonium + N2-Succinyl-L-ornithine  (cytosol)
   Genes: ECBD_1900

39. Arginine decarboxylase, EC 4.1.1.19
   L-Arginine + H+ -> Agmatine + CO2  (periplasm)
   Genes: ECBD_0800

40. Aminopeptidase (pro-gly)
   H2O + L-Prolinylglycine -> Glycine + L-Proline  (cytosol)
   Genes: ECBD_3776 or ECBD_3384 or ECBD_1161 or ECBD_2663

41. Carbamoyl-phosphate synthase (glutamine-hydrolysing), EC 6.3.5.5
   2 ATP + L-Glutamine + H2O + Bicarbonate -> 2 ADP + Carbamoyl phosphate + L-Glutamate + 2 H+ + Phosphate  (cytosol)
   Genes: ECBD_3583 and ECBD_3582